Reaction: Erk2 (MNXM1137340) + phosphate (MNXM9) = P-Erk2 (MNXM1137341) + H2O (WATER)
Not balanced or not checked.
Compounds:
- Erk2 (MNXM1137340; sabiorkM:31722)
- phosphate (MNXM9; chebi:43474), HO4P, charge -2, SMILES [H]OP(=O)([O-])[O-]
- P-Erk2 (MNXM1137341; sabiorkM:31723)
- H2O (WATER; mnx:WATER), H2O, charge 0, SMILES [H]O[H]

The same reaction in each source database:
- SABIO-RK: H2O + P-Erk2 = Phosphate + Erk2

Names: protein-tyrosine-phosphatase
EC numbers: 3.1.3.48 (protein-tyrosine-phosphatase); 4.2.3
Source identifiers: SABIO-RK 15592
MetaNetX MNXR195013
